Target: CCNF
Organism: Homo sapiens
Identifier: P41002
Protein name: Cyclin-F

Regulation collected from pathway and interaction resources:
1. AKT1 (RAC-alpha serine/threonine-protein kinase) acts on CCNF [PhosphoSite; PMID 28954236]
2. ANAPC1+ANAPC10+ANAPC11+ANAPC13+ANAPC2+ANAPC4+ANAPC5+ANAPC7+CDC16+CDC23+CDC26+CDC27 complex inhibits CCNF [SIGNOR; PMID 27653696]
3. CSNK2A1 (Casein kinase II subunit alpha) inhibits CCNF [PhosphoSite, SIGNOR, iPTMnet; PMID 29021214]
4. POU5F1 (POU domain, class 5, transcription factor 1) induces transcription of CCNF [ExTRI, NTNU.Curated; PMID 23307555]
5. hsa-miR-424-5p targets the mRNA of CCNF [miRTarBase; PMID 19956200]
6. hsa-miR-503 targets the mRNA of CCNF [miRTarBase; PMID 19956200]
7. Phosphorylation at Thr31 by AKT1 [PhosphoSite]
8. Phosphorylation at Ser577 by AKT1 [PhosphoSite]
9. Phosphorylation at Ser621 by CSNK2A1 [PhosphoSite, SIGNOR; PMID 29021214]
10. Binding partners, no direction known: CUL1 [HINT, IntAct; PMID 20596027, 22632967]; SKP1 [HINT, IntAct; PMID 20596027, 22632967, 33961781]

Intercellular roles and location: intracellular